Regulator: SUZ12 (SUZ12 polycomb repressive complex 2 subunit)
Species: Homo sapiens
Database: CollecTRI2
Regulator class: candidate transcription cofactor
Content: signed links from curated resources and from text mining of abstracts (ExTRI2); counts in brackets are statements of an increase or a decrease

Activated targets (15):
- ABCG2 (ATP binding cassette subfamily G member 2 (JR blood group)): ExTRI2; PMID 26268246
- CD44 (CD44 molecule (IN blood group)): ExTRI2; PMID 26268246
- CDH2 (cadherin 2): ExTRI2; PMID 24449823
- CDK2 (cyclin dependent kinase 2): ExTRI2; PMID 29453456
- CDK6 (cyclin dependent kinase 6): ExTRI2 (2 up, 0 down); PMID 36994588, 28322158
- CDKN1A (cyclin dependent kinase inhibitor 1A): ExTRI2; PMID 36994588
- EZH2 (enhancer of zeste 2 polycomb repressive complex 2 subunit): ExTRI2; PMID 33685449
- FN1 (fibronectin 1): ExTRI2; PMID 24449823
- KLF4 (KLF transcription factor 4): ExTRI2; PMID 26268246
- MALAT1 (metastasis associated lung adenocarcinoma transcript 1): ExTRI2; PMID 35747989, 24449823
- MMP2 (matrix metallopeptidase 2): ExTRI2 (5 up, 3 down); PMID 31031847, 25699394, 26176059, 25295075
- MMP9 (matrix metallopeptidase 9): ExTRI2 (5 up, 3 down); PMID 31031847, 26176059, 25699394, 25295075, 28322158
- PCNA (proliferating cell nuclear antigen): ExTRI2 (2 up, 0 down); PMID 36994588
- PRDM9 (PR/SET domain 9): ExTRI2; PMID 15225548
- PXN (paxillin): ExTRI2; PMID 33685449

Repressed targets (54):
- ADCY1 (adenylate cyclase 1): ExTRI2; PMID 34692515
- BMP2 (bone morphogenetic protein 2): ExTRI2; PMID 23666625
- CDH1 (cadherin 1): ExTRI2 (0 up, 7 down); PMID 25672609, 18519590, 29466696, 29471243, 20832727, 31938073, 35747989, 24449823 and 1 more
- CDKN1B (cyclin dependent kinase inhibitor 1B): ExTRI2; PMID 29453456
- CDKN2A (cyclin dependent kinase inhibitor 2A): ExTRI2 (0 up, 2 down); PMID 17210787, 22843710, 23101500, 34775498
- CDKN2B (cyclin dependent kinase inhibitor 2B): ExTRI2 (0 up, 2 down); PMID 21151178, 23101500
- CDKN2D (cyclin dependent kinase inhibitor 2D): ExTRI2; PMID 22843710
- CEBPD (CCAAT enhancer binding protein delta): ExTRI2 (0 up, 3 down); PMID 24810056, 18753137
- CELF2 (CUGBP Elav-like family member 2): ExTRI2; PMID 32826865
- CYP26A1 (cytochrome P450 family 26 subfamily A member 1): ExTRI2; PMID 17663992, 23666625
- CYP26B1 (cytochrome P450 family 26 subfamily B member 1): ExTRI2; PMID 23666625
- DCTN6 (dynactin subunit 6): ExTRI2; PMID 23735840, 26291312
- DKK1 (dickkopf Wnt signaling pathway inhibitor 1): ExTRI2; PMID 34577136, 19351856
- DSG2 (desmoglein 2): ExTRI2; PMID 33431674
- E2F1 (E2F transcription factor 1): ExTRI2 (1 up, 1 down); PMID 24633887
- EPCAM (epithelial cell adhesion molecule): ExTRI2 (0 up, 2 down); PMID 27338022, 22505317, 25893293
- FRZB (frizzled related protein): ExTRI2; PMID 38050190
- GATA2 (GATA binding protein 2): ExTRI2; PMID 37537343
- HBB (hemoglobin subunit beta): NTNU Curated; PMID 17970752
- HDAC1 (histone deacetylase 1): ExTRI2 (0 up, 2 down); PMID 35864549
- HOXA1 (homeobox A1): ExTRI2 (0 up, 2 down); PMID 33230449, 17663992, 23666625
- HOXA5 (homeobox A5): ExTRI2; PMID 23666625
- HOXA9 (homeobox A9): ExTRI2, TRRUST; PMID 15225548, 25516969, 16766534
- HOXB7 (homeobox B7): ExTRI2; PMID 24076275
- HOXC10 (homeobox C10): ExTRI2; PMID 24076275
- HOXC13 (homeobox C13): ExTRI2; PMID 24076275
- HOXD8 (homeobox D8): ExTRI2; PMID 24076275
- HRK (harakiri, BCL2 interacting protein): ExTRI2 (0 up, 2 down); PMID 22964433
- IGF2 (insulin like growth factor 2): ExTRI2, TRRUST (1 up, 2 down); PMID 23962719, 26407907, 22505317, 18662993, 27486969, 21536749
- LATS2 (large tumor suppressor kinase 2): ExTRI2; PMID 32826865
- MAPK1 (mitogen-activated protein kinase 1): ExTRI2; PMID 34692515
- MAT2A (methionine adenosyltransferase 2A): ExTRI2; PMID 25900080
- MEF2A (myocyte enhancer factor 2A): ExTRI2 (0 up, 3 down); PMID 31957467
- MEIS1 (Meis homeobox 1): ExTRI2; PMID 23666625
- MIR200B (microRNA 200b): ExTRI2 (1 up, 1 down); PMID 35864549
- MIR449A (microRNA 449a): ExTRI2; PMID 26609480
- MTOR (mechanistic target of rapamycin kinase): ExTRI2; PMID 31492675
- NDRG1 (N-myc downstream regulated 1): ExTRI2; PMID 31253870
- NR2F1 (nuclear receptor subfamily 2 group F member 1): ExTRI2; PMID 23666625, 30153436
- NR2F2 (nuclear receptor subfamily 2 group F member 2): ExTRI2; PMID 23666625
- PAK6 (p21 (RAC1) activated kinase 6): ExTRI2; PMID 26442588
- PLEKHO1 (pleckstrin homology domain containing O1): ExTRI2; PMID 28881724
- POU5F1 (POU class 5 homeobox 1): ExTRI2 (1 up, 1 down); PMID 26268246, 31402560
- PPARGC1A (PPARG coactivator 1 alpha): ExTRI2; PMID 26733201
- ROBO1 (roundabout guidance receptor 1): ExTRI2 (1 up, 1 down); PMID 24633887
- ROCK1 (Rho associated coiled-coil containing protein kinase 1): ExTRI2 (1 up, 1 down); PMID 24633887
- SFRP1 (secreted frizzled related protein 1): ExTRI2 (0 up, 2 down); PMID 38050190
- SNAI1 (snail family transcriptional repressor 1): ExTRI2; PMID 30165191
- SNAI2 (snail family transcriptional repressor 2): ExTRI2, TRRUST, SIGNOR (0 up, 5 down); PMID 23836662
- SOX9 (SRY-box transcription factor 9): ExTRI2; PMID 23666625, 35676242
- TGFB1 (transforming growth factor beta 1): ExTRI2; PMID 26420484
- TWIST1 (twist family bHLH transcription factor 1): ExTRI2, TRRUST, SIGNOR (0 up, 5 down); PMID 23836662
- UCP1 (uncoupling protein 1): ExTRI2; PMID 26733201
- VEGFA (vascular endothelial growth factor A): ExTRI2 (4 up, 3 down); PMID 25699394, 26176059, 25295075, 31492675

Targets with no sign in the literature, given a negative sign by the database's default rules (22):
- BAMBI (BMP and activin membrane bound inhibitor): ExTRI2; PMID 22505317
- BCL2L11 (BCL2 like 11): ExTRI2; PMID 23852375
- CBX8 (chromobox 8): ExTRI2; PMID 26837964
- CCND2 (cyclin D2): ExTRI2; PMID 22505317
- CCND3 (cyclin D3): ExTRI2; PMID 28322158
- CDK4 (cyclin dependent kinase 4): ExTRI2; PMID 28322158
- CIITA (class II major histocompatibility complex transactivator): ExTRI2; PMID 25862816
- CRABP2 (cellular retinoic acid binding protein 2): ExTRI2; PMID 30153436
- DAB2IP (DAB2 interacting protein): NTNU Curated; PMID 15817459
- DKK2 (dickkopf Wnt signaling pathway inhibitor 2): ExTRI2; PMID 22505317
- DLK1 (delta like non-canonical Notch ligand 1): ExTRI2; PMID 22505317
- FOXC1 (forkhead box C1): ExTRI2; PMID 21465172
- HOTAIR (HOX transcript antisense RNA): ExTRI2; PMID 27367027
- ITGAM (integrin subunit alpha M): ExTRI2; PMID 19578722
- KLF2 (KLF transcription factor 2): ExTRI2; PMID 25672609
- LINC00659 (long independently transcribed non-coding RNA 659): ExTRI2; PMID 33145980
- MYC (MYC proto-oncogene, bHLH transcription factor): ExTRI2; PMID 28322158
- NF1 (neurofibromin 1): ExTRI2; PMID 15776250
- PEBP1 (phosphatidylethanolamine binding protein 1): ExTRI2; PMID 22505648
- SCN5A (sodium voltage-gated channel alpha subunit 5): ExTRI2; PMID 31118417
- SOCS3 (suppressor of cytokine signaling 3): ExTRI2; PMID 22753940
- WNT1 (Wnt family member 1): ExTRI2; PMID 22046489
